# DNA replication factor C complex (Ctf18p/Ctf8p/dcc1p)
Organism: Saccharomyces cerevisiae S288C
Source: CYC2008 curated catalogue

Subunits:
CTF18
CTF8
DCC1
RFC2
RFC3
RFC4
RFC5

Method: Affinity Capture-Western
References: PMID 11389843